MNXR185546: reaction in the MetaNetX namespace

Reaction: H(+) (MNXM1) + N(6)-acetyl-L-lysine residue (MNXM726992) + H2O (WATER) = acetate (MNXM26) + Protein-L-lysine (MNXM680858)
Mass and charge balanced.
Compounds:
- H(+) (MNXM1; mnx:PROTON), H, charge 1, SMILES [H+]
- N(6)-acetyl-L-lysine residue (MNXM726992; chebi:61930), C8H14N2O2*2, charge 0, SMILES [*]N[C@@H](CCCCNC(C)=O)C([*])=O
- H2O (WATER; mnx:WATER), H2O, charge 0, SMILES [H]O[H]
- acetate (MNXM26; chebi:30089), C2H3O2, charge -1, SMILES CC(=O)[O-]
- Protein-L-lysine (MNXM680858; seedM:cpd27940), C6H14N2O*2, charge 2, SMILES [*][NH2+][C@@H](CCCC[NH3+])C([*])=O

The same reaction in each source database:
- ModelSEED rxn44115: H2O + Tubulin-acetyl-L-lysine = Acetate + Protein-L-lysine
